# thymidine
Type: small molecule
Organism: Homo sapiens
Identifier: ChEBI:17748

Curated causal relations that act on it:
1. TK1 (Thymidine kinase, cytosolic) down-regulates the quantity of thymidine (small molecule) by chemical modification.
  Evidence (PMID 17407781; Homo sapiens): The two dTTP biosynthetic routes are the de novo and the salvage pathways. Human thymidine kinase 1 (hTK1) catalyzes the first enzymatic step in the salvage pathway converting thymidine into thymidine monophosphate.